Organisms with evidence: Catharanthus roseus, Arabidopsis thaliana, Petunia x hybrida, Ginkgo biloba, Fagopyrum tataricum, Citrus unshiu, Equisetum arvense, Malus domestica, Homo sapiens, Oryza sativa Japonica Group
Source: MetaCyc

Steps:
1. (+)-dihydrokaempferol + a reduced [NADPH-hemoprotein reductase] + oxygen => (+)-taxifolin + an oxidized [NADPH-hemoprotein reductase] + H2O + H+ (EC 1.14.14.82)
   enzyme: (+)-dihydrokaempferol 3'-hydroxylase [Catharanthus roseus], encoded by CYP75A8 (Q9ZRY0)
   enzyme: dihydrokaempferol,NADPH:oxygen oxidoreductase (3-hydroxylating) [Arabidopsis thaliana], encoded by CYP75B1 (At5g07990)
   enzyme: flavonoid 3'-hydroxylase, gene not recorded
   enzyme: flavonoid 3'-hydroxylase [Petunia x hybrida], encoded by Ht1
2. (+)-taxifolin + oxygen + a reduced [NADPH-hemoprotein reductase] => (+)-dihydromyricetin + an oxidized [NADPH-hemoprotein reductase] + H2O (EC 1.14.13)
   enzyme: (+)-taxifolin 5'-hydroxylase [Catharanthus roseus], encoded by CYP75A8 (Q9ZRY0)
3. (+)-dihydrokaempferol + 2 oxygen + 2 reduced [NADPH-hemoprotein reductase] => (+)-dihydromyricetin + 2 oxidized [NADPH-hemoprotein reductase] + 2 H2O + H+ (EC 1.14.14.81)
   enzyme: dihydrokaempferol,NADPH:oxygen oxidoreductase [Catharanthus roseus], encoded by CYP75A8 (Q9ZRY0); inhibited by kaempferol, quercetin
4. (+)-dihydromyricetin + 2-oxoglutarate + oxygen => myricetin + succinate + CO2 + H2O (EC 1.14.20.6)
   no enzyme is linked to this step in the database
   follows step 2
5. (+)-taxifolin + 2-oxoglutarate + oxygen => quercetin + succinate + CO2 + H2O (EC 1.14.20.6)
   enzyme: flavonol synthase, gene not recorded
   enzyme: quercetin synthase [Ginkgo biloba], encoded by ANS/FLS (Q6RIB1)
   enzyme: taxifolin 2-oxoglutarate-dependent dioxygenase [Fagopyrum tataricum], encoded by FLS1 (F5BR59)
   enzyme: trans dihydroquercetin dioxygenase, gene not recorded (protein flavonol synthase)
   enzyme: quercetin synthase [Citrus unshiu], encoded by FLS (Q9ZWQ9)
   enzyme: trans dihydroquercetin dioxygenase [Arabidopsis thaliana], encoded by FLS
   enzyme: trans dihydroquercetin dioxygenase [Equisetum arvense], encoded by FLS
   follows step 1
6. (+)-dihydrokaempferol + 2-oxoglutarate + oxygen => kaempferol + succinate + CO2 + H2O + H+ (EC 1.14.20.6)
   enzyme: dihydrokaempferol dioxygenase, gene not recorded (protein flavonol synthase)
   enzyme: kaempferol synthase [Ginkgo biloba], encoded by FLS1 (D0UZK7); activated by 2-cis-abscisate, salicylate, 2-chloroethylphosphonate, sucrose
   enzyme: flavonol synthase, gene not recorded
   enzyme: dihydrokaempferol 2-oxoglutarate-dependent dioxygenase [Fagopyrum tataricum], encoded by FLS1 (F5BR59)
   enzyme: dihydrokaempferol synthase [Citrus unshiu], encoded by FLS (Q9ZWQ9)
   enzyme: kaempferol synthase [Arabidopsis thaliana], encoded by FLS
   enzyme: kaempferol synthase [Equisetum arvense], encoded by FLS
7. kaempferol + a reduced [NADPH-hemoprotein reductase] + oxygen => quercetin + an oxidized [NADPH-hemoprotein reductase] + H2O (EC 1.14.14.82)
   enzyme: kaempferol 3'-monooxygenase [Malus x domestica], encoded by F3'HIIb (C5IGQ5), F3'HI (C5IGQ3)
   enzyme: kaempferol 3'-hydroxylase [Homo sapiens], encoded by CYP1A2 (P05177); located in endoplasmic reticulum membrane, endoplasmic reticulum
   enzyme: kaempferol 3'-monooxygenase [Oryza sativa], encoded by CYP75B3 (Os10g0320100)

Genes (10): CYP75A8, CYP75B1, Ht1, ANS/FLS, FLS1, FLS, F3'HIIb, CYP1A2, F3'HI, CYP75B3

This is the pathway flavonol biosynthesis

Identifier: PWY-3101
Pathway class: Flavonol Biosynthesis
Linked pathways: (+)-dihydrokaempferol -> syringetin biosynthesis -> flavonoid biosynthesis
Expected taxonomic range: Spermatophyta
